# Glycine regulon

Organism: Bacillus subtilis subsp. subtilis str. 168
Source: RegPrecise 3
Regulator type: RNA regulatory element
Size: 3 genes in 1 operons
Method: comparative genomics reconstruction; positions are relative to the first gene's start codon

Regulated operons:
- gcvT-gcvP1-gcvP2. Element: AATGACAGCAAGGGG... at -274 (score 60.3); TCGACGCAACTCTGG... at -177 (score 33.8). Genes: gcvT (BSU24570): Aminomethyltransferase (glycine cleavage system T protein) (EC 2.1.2.10); gcvP1 (BSU24560): Glycine dehydrogenase [decarboxylating] (glycine cleavage system P1 protein) (EC 1.4.4.2); gcvP2 (BSU24550): Glycine dehydrogenase [decarboxylating] (glycine cleavage system P2 protein) (EC 1.4.4.2).

Biological process: Glycine metabolism
Effector: Glycine
Regulator family: RF00504
Regulog: Glycine - Bacillales
